Data on one enzyme class from the literature (BRENDA) (part 1 of 2)
Reaction: spermidine + O2 + H2O = propane-1,3-diamine + 4-aminobutanal + H2O2
Natural substrates and products in Zea mays: effects of increased H2O2 production on the expression of enzymes involved in the antioxidant machinery, overview [Moschou 2008]; spermidine + O2 + H2O -> propane-1,3-diamine + 4-aminobutanal + H2O2 [Moschou 2008, Xue 2009, Manetti 2009, Fiorillo 2011, Fincato 2011]; analysis of polymaine content in leaves under different salt conditions, overview [Rodriguez 2009]; involvement of polyamine oxidase in abscisic acid-induced cytosolic antioxidant defense in leaves of maize. MPAO contributes to abscisic acid-induced cytosolic antioxidant defense through H2O2, a spermidine catabolic product, overview [Xue 2009]; spermidine + O2 + H2O -> 1,3-diaminopropane + 4-aminobutanal + H2O2 [Tisi 2008]; additional information; comment, then products: the enzyme from oxidizes the carbon on the endo-side of the N5-nitrogen of spermidine and spermine (not stated) [Fiorillo 2011]; spermine + O2 + H2O -> propane-1,3-diamine + N-(3-aminopropyl)-4-aminobutanal + H2O2 [Fincato 2011]
Substrates and products in Zea mays: no activity with: acetylputrescine, acetylcadaverine [Federico 1996]; N1-acetylspermidine + O2 + H2O -> ? [Federico 1996]; N1-acetylspermine + O2 + H2O -> 1,3-diaminopropane + H2O2 + ? [Federico 1996]; N8-acetylspermine + O2 + H2O -> 1,3-diaminopropane + H2O2 + ? [Federico 1996]; spermidine + O2 + H2O -> 1,3-diaminopropane + H2O2 + ? [Federico 1996]; spermine + O2 + H2O -> 1,3-diaminopropane + H2O2 + ? [Federico 1996]; spermidine + O2 + H2O -> ? [Cona 2004, Polticelli 2005, Federico 1990]; spermine + O2 + H2O -> ? [Polticelli 2005, Federico 1990]; spermine + O2 + H2O -> 1-(3-aminopropyl)-4-aminobutanal + propane-1,3-diamine + H2O2 [Federico 1990]; spermidine + O2 + H2O -> propane-1,3-diamine + 4-aminobutanal + H2O2 [Rodriguez 2009, Fiorillo 2011]; spermine + O2 + H2O -> spermidine + propane-1,3-diamine + H2O2 [Rodriguez 2009]; spermidine + O2 + H2O -> propane-1,3-diamine + 4-aminobutanal + H2O2 (best substrate) [Xue 2009]; spermidine + O2 + H2O -> propane-1,3-diamine + 4-aminobutanal + H2O2 (enzyme activity is measured spectrophotometrically by following the formation of a pink adduct resulting from the H2O2-dependent oxidation of 4-aminoantipyrine catalyzed by horseradish peroxidase and the subsequent condensation of oxidized 4-aminoantipyrine with 3,5-dichloro-2-hydroxybenzenesulfonic acid) [Manetti 2009]; spermidine + O2 + H2O -> 1,3-diaminopropane + 4-aminobutanal + H2O2 (preferred substrate) [Tisi 2008]; the enzyme from oxidizes the carbon on the endo-side of the N5-nitrogen of spermidine and spermine; products: (not stated) [Fiorillo 2011]; the aminoaldehydes 4-aminobutanal and N-(3-aminopropyl)-4-aminobutanal are produced during ZmPAO reaction with spermidine and spermine, respectively [Fincato 2011]
Cofactors in Zea mays: FAD (oxidized FAD is the prominent form during steady-state turnover, consistent with the reductive half-reaction being rate-limiting) [Polticelli 2005]; FAD [Moschou 2008, Tisi 2008]; FAD (the FAD prosthetic group is non-covalently bound to the protein and is deeply embedded within the structure. All FAD atoms are solvent-inaccessible, with the exception of the flavin C5a, N5 and C4a atoms that line the active centre) [Binda 1999]; FAD dependent on. Residue K300 is hydrogen-bound to the N5 atom of FAD via a H2O molecule (HOH309), the only solvent molecule present inside the catalytic site in the enzyme inhibitor complexes. In turn, K300 is the only active-site residue whose conformation changes upon FAD reduction, possibly allowing for a reorientation of the HOH309 molecule. The water molecule might thus function as a hydrogen-bond acceptor with the protonated N5 atom of reduced FAD [Fiorillo 2011]; FAD (dependent on) [Fincato 2011]
Metals and ions in Zea mays: NaCl (salt increases PAO activity) [Rodriguez 2009]
Inhibitors (-) in Zea mays: not diaminopropane, H2O2 or in combination [Federico 1996]; N1-acetyl-3-aminopropyl-4-aminobutanal (competitive) [Federico 1996]; N1-acetylspermine (non-competitive) [Federico 1996]; agmatine [Federico 2001]; guazatine [Federico 2001]; prenylagmatine [Federico 2001]; 1,10-Diaminodecane [Cona 2004]; 1,12-diaminododecane [Cona 2004]; 1,3-diaminopropane [Cona 2004]; 1,4-diaminobutane [Cona 2004]; 1,5-Diaminopentane [Cona 2004]; 1,6-diaminohexane [Cona 2004]; 1,7-Diaminoheptane [Cona 2004]; 1,8-diaminooctane [Cona 2004, Rodriguez 2009, Manetti 2009]; 1,9-diaminononane [Cona 2004]; docking simulations carried out with the charged and uncharged forms of MPAO inhibitors indicate that the stereoelectronic properties of the MPAO active site are consistent with the binding of inhibitors in the protonated form, a feature which can shed light on the still obscure MPAO catalytic mechanism [Cona 2004]; 1-(4-aminobutyl)-3-(4-fluorobenzyl)guanidine [Corelli 2002]; 1-(4-aminobutyl)-3-prop-2-en-1-ylguanidine [Corelli 2002]; 1-(4-aminobutyl)-3-prop-2-yn-1-ylguanidine [Corelli 2002]; 1-(5-aminopentyl)-3-(3-methylbut-2-en-1-yl)guanidine [Corelli 2002]; 1-(6-aminohexyl)-3-(3-methylbut-2-en-1-yl)guanidine [Corelli 2002]; N,N'''-butane-1,4-diylbis[3-(3-methylbut-2-en-1-yl)guanidine] [Corelli 2002]; DELTA1-pyrroline (competitive) [Federico 1990]; diazabicyclononane (competitive) [Federico 1990]; no inhibition by 1,3-diaminopropane (1 mM) and H2O2 (1 mM) [Federico 1990]; N1-acetylspermine (poor competitive inhibitor) [Federico 1990]; N,N'-bis(2,3-butadienyl)-1,4-butane-diamine (i.e. MDL72527) [Binda 1999]; diphenylene iodonium (slight inhibition of PAO) [Rodriguez 2009]; no inhibition by 1,3-diaminopropane [Rodriguez 2009]; SL-11061 (i.e. 1,19-bis-(ethylamine)-5,10,15 triazanonadecane) [Rodriguez 2009]; (N1-5-aminopentyl)-N3-(cyclohexylethyl)-N1,N2,N3-tris(tert-butoxycarbonyl)guanidine [Manetti 2009]; 1-(4-aminobutyl)-3-(4-fluorobenzyl)guanidine (competitive inhibition of spermidine oxidation) [Manetti 2009]; 1-(4-aminobutyl)-3-but-3-en-1-ylguanidine (competitive inhibition of spermidine oxidation) [Manetti 2009]; 1-(4-aminobutyl)-3-but-3-yn-1-ylguanidine (competitive inhibition of spermidine oxidation) [Manetti 2009]; 1-(4-carbamimidamidobutyl)-3-(3-methylbut-2-en-1-yl)guanidine [Manetti 2009]; 1-(5-aminopentyl)-3-(2-cyclohexylethyl)guanidine [Manetti 2009]; 1-(5-aminopentyl)-3-(2-cyclopropylethyl)guanidine [Manetti 2009]; 1-(5-aminopentyl)-3-(3-methoxybenzyl)guanidine [Manetti 2009]
Inhibitors (-) in Zea mays: 1-(5-aminopentyl)-3-(4-methylpent-3-en-1-yl)guanidine (competitive inhibition of spermidine oxidation) [Manetti 2009]; 1-(5-aminopentyl)-3-[(2E)-3-phenylprop-2-en-1-yl]guanidine [Manetti 2009]; 1-(6-aminohexyl)-3-(4-methylpent-3-en-1-yl)guanidine (competitive inhibition of spermidine oxidation) [Manetti 2009]; 1-(guanidino)-17-(N1-(gamma,gamma-dimethylallyl)guanidino)-9-azaheptadecane tris(trifluoroacetate) [Manetti 2009]; 1-[3-[(3-aminopropyl)amino]propyl]-3-(3-methylbut-2-en-1-yl)guanidine [Manetti 2009]; 1-[7-[(9-carbamimidamidononyl)amino]heptyl]-3-(2-cyclopropylethyl)guanidine [Manetti 2009]; 1-[7-[(9-carbamimidamidononyl)amino]heptyl]-3-(2-phenylethyl)guanidine [Manetti 2009]; 1-[7-[(9-carbamimidamidononyl)amino]heptyl]-3-(3-methylbut-3-en-1-yl)guanidine [Manetti 2009]; 3-(4-methylpent-3-en-1-yl)-1-[9-([7-[(4-methylpent-3-en-1-yl)carbamimidamido]heptyl]amino)nonyl]guanidine [Manetti 2009]; 3-but-3-yn-1-yl-1-[7-[(9-carbamimidamidononyl)amino]heptyl]guanidine [Manetti 2009]; 3-[(2E)-but-2-en-1-yl]-1-[7-[(9-carbamimidamidononyl)amino]heptyl]guanidine [Manetti 2009]; agmatine (competitive inhibition of spermidine oxidation) [Manetti 2009]; iminoctadine [Manetti 2009]; computational structure-function analysis of inhibitors, overview [Manetti 2009]; N,N'''-butane-1,4-diylbis[3-(3-methylbut-2-en-1-yl)guanidine] (competitive inhibition of spermidine oxidation) [Manetti 2009]; N-prenyl agmatine [Manetti 2009]; N1,N2-bis(tert-butoxycarbonyl)-N1-(cyclohexylethyl)-S-methylisothiourea [Manetti 2009]; N1,N2-bis(tert-butoxycarbonyl)-N1-(gamma,gamma-dimethylallyl)-S-methylisothiourea [Manetti 2009]; N1,N2-bis(tert-butoxycarbonyl)-N1-(gamma,gamma-methylallyl)-S-methylisothiourea [Manetti 2009]; N1-(3-methoxybenzyl)-N3-(5-aminopentyl)-N2,N3,N4-tris(tertbutoxycarbonyl)guanidine [Manetti 2009]; N1-benzylamine-N3-(gamma,gamma-dimethyallyl)-N2,N3,N4-tris(tert-butoxycarbonyl)guanidine [Manetti 2009]; N1-benzylamine-N3-(gamma,gamma-dimethylallyl)guanidine bis-(trifluoroacetate) [Manetti 2009]; N1-[(30-aminopropyl)-3-aminopropyl]-N3-(gamma,gamma-dimethylallyl)-N2,N3-bis(tert-butoxycarbonyl)guanidine [Manetti 2009]; tert-butyl (2E)-but-2-en-1-yl[(E)-[(tert-butoxycarbonyl)imino](methylsulfanyl)methyl]carbamate [Manetti 2009]; tert-butyl (4-[(tert-butoxycarbonyl)[(E)-[(tert-butoxycarbonyl)imino](methylsulfanyl)methyl]amino]butyl)methylcarbamate [Manetti 2009]; tert-butyl (6-aminohexyl)[(tert-butoxycarbonyl)(cyclopropylmethyl)carbamimidoyl]carbamate [Manetti 2009]
Inhibitors (-) in Zea mays: tert-butyl (6-aminohexyl)[(tert-butoxycarbonyl)[(3E)-4-phenylbut-3-en-1-yl]carbamimidoyl]carbamate [Manetti 2009]; tert-butyl benzyl[(E)-[(tert-butoxycarbonyl)imino](methylsulfanyl)methyl]carbamate [Manetti 2009]; tert-butyl [(1E)-[(tert-butoxycarbonyl)(cyclopropylmethyl)amino](methylsulfanyl)methylidene]carbamate [Manetti 2009]; tert-butyl [(E)-[(tert-butoxycarbonyl)imino](methylsulfanyl)methyl]prop-2-yn-1-ylcarbamate [Manetti 2009]; tert-butyl [(E)-[(tert-butoxycarbonyl)imino](methylsulfanyl)methyl][(2E)-3-phenylprop-2-en-1-yl]carbamate [Manetti 2009]; N-prenylagmatine (i.e. G3, a specific and selective ZmPAO inhibitor. G3 strongly inhibits lignin and suberin polyphenolic domain deposition along the wound periderm in maize mesocoty) [Tisi 2008]
Ki in Zea mays: 0.02 mM for N-[[2-carboxy-5-(4-methoxyphenyl)thiophen-3-yl]carbamoyl]-L-tyrosine (N1-acetyl-3-aminopropyl-4-aminobutanal) [Federico 1996]; 0.0000075 mM for guazatine [Federico 2001]; 0.000015 mM for prenylagmatine [Federico 2001]; 0.003 mM for agmatine [Federico 2001]; 0.00017 mM for 1,12-diaminododecane (pH 6.0, 25°C) [Cona 2004]; 0.0003 mM for 1,8-diaminooctane (pH 6.0, 25°C) [Cona 2004]; 0.0004 mM for 1,7-Diaminoheptane (pH 6.0, 25°C) [Cona 2004]; 0.0006 mM for 1,10-Diaminodecane (pH 6.0, 25°C) [Cona 2004]; 0.0012 mM for 1,9-diaminononane (pH 6.0, 25°C) [Cona 2004]; 0.003 mM for 1,6-diaminohexane (pH 6.0, 25°C) [Cona 2004]; 0.038 mM for 1,5-Diaminopentane (pH 6.0, 25°C) [Cona 2004]; 0.1 mM for 1,3-diaminopropane (pH 6.0, 25°C) [Cona 2004]; 0.13 mM for 1,4-diaminobutane (pH 6.0, 25°C) [Cona 2004]; 0.00001 mM for 1-(5-aminopentyl)-3-(3-methylbut-2-en-1-yl)guanidine [Corelli 2002]; 0.00013 mM for 1-(4-aminobutyl)-3-prop-2-en-1-ylguanidine [Corelli 2002]; 0.00022 mM for 1-(6-aminohexyl)-3-(3-methylbut-2-en-1-yl)guanidine [Corelli 2002]; 0.00025 mM for 1-(4-aminobutyl)-3-prop-2-yn-1-ylguanidine [Corelli 2002]; 0.00063 mM for 1-(4-aminobutyl)-3-(4-fluorobenzyl)guanidine [Corelli 2002]; 0.0015 mM for N,N'''-butane-1,4-diylbis[3-(3-methylbut-2-en-1-yl)guanidine] [Corelli 2002]; 0.1 mM for diazabicyclononane [Federico 1990]; 0.4 mM for DELTA1-pyrroline [Federico 1990]; 0.00055 mM for N,N'-bis(2,3-butadienyl)-1,4-butane-diamine (pH 6.5, 25°C) [Binda 1999]; 0.00000008 mM for 1-[7-[(9-carbamimidamidononyl)amino]heptyl]-3-(2-cyclopropylethyl)guanidine (pH 6.5, 25°C) [Manetti 2009]; 0.0000005 mM for 1-[7-[(9-carbamimidamidononyl)amino]heptyl]-3-(3-methylbut-3-en-1-yl)guanidine (pH 6.5, 25°C) [Manetti 2009]; 0.0000007 mM for 3-but-3-yn-1-yl-1-[7-[(9-carbamimidamidononyl)amino]heptyl]guanidine (pH 6.5, 25°C) [Manetti 2009]; 0.000001 mM for 1-[7-[(9-carbamimidamidononyl)amino]heptyl]-3-(2-phenylethyl)guanidine (pH 6.5, 25°C) [Manetti 2009]; 0.0000011 mM for 3-[(2E)-but-2-en-1-yl]-1-[7-[(9-carbamimidamidononyl)amino]heptyl]guanidine (pH 6.5, 25°C) [Manetti 2009]; 0.0000017 mM for 3-(4-methylpent-3-en-1-yl)-1-[9-([7-[(4-methylpent-3-en-1-yl)carbamimidamido]heptyl]amino)nonyl]guanidine (pH 6.5, 25°C) [Manetti 2009]; 0.000003 mM for 1-(guanidino)-17-(N1-(gamma,gamma-dimethylallyl)guanidino)-9-azaheptadecane tris(trifluoroacetate) (pH 6.5, 25°C) [Manetti 2009]; 0.0000075 mM for iminoctadine (pH 6.5, 25°C) [Manetti 2009]; 0.00001 mM for 1-(5-aminopentyl)-3-(4-methylpent-3-en-1-yl)guanidine (pH 6.5, 25°C) [Manetti 2009]
Ki in Zea mays: 0.000015 mM for N-prenylagmatine (pH 6.5, 25°C) [Manetti 2009]; 0.000022 mM for 1-(6-aminohexyl)-3-(4-methylpent-3-en-1-yl)guanidine (pH 6.5, 25°C) [Manetti 2009]; 0.00013 mM for 1-(4-aminobutyl)-3-but-3-en-1-ylguanidine (pH 6.5, 25°C) [Manetti 2009]; 0.00025 mM for 1-(4-aminobutyl)-3-but-3-yn-1-ylguanidine (pH 6.5, 25°C) [Manetti 2009]; 0.0003 mM for 1,8-diaminooctane (pH 6.5, 25°C) [Manetti 2009]; 0.00063 mM for 1-(4-aminobutyl)-3-(4-fluorobenzyl)guanidine (pH 6.5, 25°C) [Manetti 2009]; 0.0007 mM for 1-(4-carbamimidamidobutyl)-3-(3-methylbut-2-en-1-yl)guanidine (pH 6.5, 25°C) [Manetti 2009]; 0.00115 mM for 1-(5-aminopentyl)-3-(3-methoxybenzyl)guanidine (pH 6.5, 25°C) [Manetti 2009]; 0.00121 mM for 1-[3-[(3-aminopropyl)amino]propyl]-3-(3-methylbut-2-en-1-yl)guanidine (pH 6.5, 25°C) [Manetti 2009]; 0.0015 mM for N,N'''-butane-1,4-diylbis[3-(3-methylbut-2-en-1-yl)guanidine] (pH 6.5, 25°C) [Manetti 2009]; 0.00153 mM for 1-(5-aminopentyl)-3-[(2E)-3-phenylprop-2-en-1-yl]guanidine (pH 6.5, 25°C) [Manetti 2009]; 0.00172 mM for 1-(5-aminopentyl)-3-(2-cyclohexylethyl)guanidine (pH 6.5, 25°C) [Manetti 2009]; 0.00258 mM for 1-(5-aminopentyl)-3-(2-cyclopropylethyl)guanidine (pH 6.5, 25°C) [Manetti 2009]; 0.003 mM for agmatine (pH 6.5, 25°C) [Manetti 2009]; 0.018 mM for N1-benzylamine-N3-(gamma,gamma-dimethylallyl)guanidine bis-(trifluoroacetate) (pH 6.5, 25°C) [Manetti 2009]
KM in Zea mays: 0.038 mM for spermine [Federico 1996]; 0.04 mM for spermidine [Federico 1996]; 0.062 mM for N1-acetylspermine [Federico 1996]; 0.274 mM for N1-acetylspermidine [Federico 1996]; 1.13 mM for N8-acetylspermine [Federico 1996]; 0.0007 mM for spermidine (pH 6.0, 25°C, mutant enzyme Y298F) [Polticelli 2005]; 0.0012 mM for spermine (pH 6.0, 25°C, mutant enzyme Y298F) [Polticelli 2005]; 0.0016 mM for spermine (pH 6.0, 25°C, wild-type enzyme) [Polticelli 2005]; 0.0017 mM for spermidine (pH 6.0, 25°C, native enzyme) [Polticelli 2005]; 0.0017 mM for spermine (pH 6.0, 25°C, native enzyme) [Polticelli 2005]; 0.0021 mM for spermidine (pH 6.0, 25°C, wild-type enzyme) [Polticelli 2005]; 0.0125 mM for spermine (pH 6.0, 25°C, mutant enzyme E170Q) [Polticelli 2005]; 0.0147 mM for spermine (pH 6.0, 25°C, mutant enzyme E62Q) [Polticelli 2005]; 0.0167 mM for spermidine (pH 6.0, 25°C, mutant enzyme E170Q) [Polticelli 2005]; 0.0246 mM for spermidine (pH 6.0, 25°C, mutant enzyme E62Q) [Polticelli 2005]; 0.0177 mM for spermine (pH 6.5, 30°C) [Rodriguez 2009]; 0.0016 mM for spermine (pH 7.5, 25°C, recombinant ZmPAO) [Fincato 2011]
kcat in Zea mays: 0.004 s-1 for spermidine (pH 6.0, 25°C, mutant enzyme K300M) [Polticelli 2005]; 0.0053 s-1 for spermine (pH 6.0, 25°C, mutant enzyme K300M) [Polticelli 2005]; 2.8 s-1 for spermine (pH 6.0, 25°C, mutant enzyme E62Q) [Polticelli 2005]; 4.6 s-1 for spermine (pH 6.0, 25°C, mutant enzyme E170Q) [Polticelli 2005]; 7.7 s-1 for spermine (pH 6.0, 25°C, mutant enzyme Y298F) [Polticelli 2005]; 8.3 s-1 for spermidine (pH 6.0, 25°C, mutant enzyme E62Q) [Polticelli 2005]; 16.5 s-1 for spermidine (pH 6.0, 25°C, mutant enzyme Y298F) [Polticelli 2005]; 17.3 s-1 for spermidine (pH 6.0, 25°C, mutant enzyme E170Q) [Polticelli 2005]; 32.9 s-1 for spermine (pH 6.0, 25°C, wild-type enzyme) [Polticelli 2005]; 39.3 s-1 for spermine (pH 6.0, 25°C, native enzyme) [Polticelli 2005]; 50.2 s-1 for spermidine (pH 6.0, 25°C, wild-type enzyme) [Polticelli 2005]; 55.1 s-1 for spermidine (pH 6.0, 25°C, native enzyme) [Polticelli 2005]; 32.9 s-1 for spermine (pH 7.5, 25°C, recombinant ZmPAO) [Fincato 2011]; 50.2 s-1 for spermidine (pH 7.5, 25°C, recombinant AtPAO2) [Fincato 2011]
Specific activity in Zea mays: PAO activity in unsalinized and salt-treated plants, overview [Rodriguez 2009]
Function in Zea mays: physiological function (polyamine oxidase activity contributes to sustain maize leaf elongation under saline stress providing a significant production of reactive oxygen species in the apoplast) [Rodriguez 2009]; physiological function (role of MPAO in abscisic acid-induced antioxidant defense in leaves of maize plants) [Xue 2009]; physiological function (involvement of ZmPA-mediated H2O2 production in wound-healing events) [Tisi 2008]; malfunction the ZmPAO-K300M mutant is catalytically impaired with a 1400fold decrease in the rate of flavin reduction. Substrates are bound in an out-of-register mode and the HOH309 water molecule is absent in the enzyme-substrate complexes. K300 mutation brings about a 60 mV decrease in the FAD redox potential and a 30fold decrease in the FAD reoxidation rate, within a virtually unaltered geometry of the catalytic pocket [Fiorillo 2011]; active site structure of wild-type and mutant K300M enzymes, overview. The active site is formed by a catalytic tunnel in which the N5 atom of FAD lies in close proximity to the K300 side chain, the only active-site residue conserved in all PAOs. A water molecule, HOH309, is hydrogen-bound to the amino group of K300. The HOH309-K300 couple plays a major role in multiple steps of ZmPAO catalytic mechanism, such as correct substrate binding geometry as well as FAD reduction and reoxidation kinetics. Substrate binding mechanism and structure, and comparison to Saccharomyces cerevisiae Fms1, EC 1.5.3.17, overview. The differences include a planar conformation of the isoalloxazine ring in Fms1 versus a highly bent conformation in ZmPAO and important substitutions in the relevant topological positions of the active site, i.e. E170W, F171H, E62H, V196N, S87D, F318K, F403Y, V331F, T348L, Y169L and Y298L, numbering referring to ZmPAO. The substrate-binding site of Fms1 is more hydrophobic than that of ZmPAO [Fiorillo 2011]; physiological function (plant PAOs oxidize the carbon at the endo-side of the N4-nitrogen of Spd and Spm, producing 4-aminobutanal and N-(3-aminopropyl)-4-aminobutanal, respectively, in addition to 1,3-diaminopropane and H2O2, and are considered to be involved in terminal catabolism of polyamines, physiological role(s) of the polyamine catabolic pathways in plants, overview) [Fincato 2011]
Expression in Zea mays: up-regulated (abscisic acid enhances the MPAO gene expression) [Xue 2009]; up-regulated (wounding induces the enzyme) [Tisi 2008]
Localisation in Zea mays: cell wall [Federico 1996]; apoplast [Rodriguez 2009, Xue 2009, Tisi 2008]; extracellular [Rodriguez 2009, Xue 2009]
Source tissue in Zea mays: seedling (etiolated) [Tavladoraki 1998]; seedling [Polticelli 2005]; leaf [Moschou 2008, Manetti 2009, Tisi 2008]; shoot (apical meristem) [Moschou 2008]; shoot [Federico 1990]; leaf (apoplast) [Rodriguez 2009, Xue 2009]; mesocotyl [Tisi 2008]
Post-translational modification in Zea mays: flavoprotein [Moschou 2008, Tisi 2008]; glycoprotein the wild-type enzyme's glycosylation site is at residue N77. Modelling of wild-type subunit C with a branched chain of five ordered sugars (two N-acetyl-D-glucosamine residues as well as a fucose and two mannose residues). The ZmPAO-K300M mutant appears to be less glycosylated than the wild-type enzyme [Fiorillo 2011]
Variants in Zea mays: E170Q (mutation results in moderate change of enzyme activity and apparent Km-values) [Polticelli 2005]; E62Q (mutation results in moderate change of enzyme activity and apparent Km-values) [Polticelli 2005]; K300M (mutation results in a 1400fold decrease in the rate of flavin reduction and a 160fold decrease in the equilibrium dissociation constant for the K300M-spermidine complex, consistent with a major role for this residue in the mechanism of substrate oxidation) [Polticelli 2005]; Y298F (specific activity or KM-values are not substantially altered) [Polticelli 2005]; transgenic Mpao overexpressing tobacco plants show highly increased enzyme activity and 1,3-diaminopropane levels, also specific isoforms of the antioxidant machinery, i.e. peroxidase, superoxide dismutase and catalase, are induced in the transgenics but not in the wild-type, along with increase in activities of additional enzymes contributing to redox homeostasis. Nevertheless, further increase in the intracellular reactive oxygen species by exogenous H2O2, or addition of methylviologen or menadione to transgenic leaf discs, results in oxidative stress as evidenced by the lower quantum yield of PSII, the higher ion leakage, lipid peroxidation and induction of programmed cell death, overview [Moschou 2008]; K300M site-directed mutagenesis, catalyitically impaired active site mutant, that is less glycosylated than the wild-type enzyme. The mutant shows a 1400fold decrease in the rate of flavin reduction. Substrates are bound in an out-of-register mode and the HOH309 water molecule is absent in the enzyme–substrate complexes. K300 mutation brings about a 60 mV decrease in the FAD redox potential and a 30fold decrease in the FAD reoxidation rate, within a virtually unaltered geometry of the catalytic pocket [Fiorillo 2011]
pH optimum in Zea mays: 6.5 [Federico 1996, Rodriguez 2009]; 7.8 (assay at) [Moschou 2008]; 5 [Federico 1990]; 6.5 (assay at) [Manetti 2009]; 7.5 (assay at) [Fincato 2011]
Temperature optimum in Zea mays: 30 °C (assay at) [Rodriguez 2009]; 25 °C (assay at) [Manetti 2009, Fincato 2011]; 25 assay at [Fiorillo 2011]
pH stability in Zea mays: 5 (single two-state transition at pH 6 with Tm 49.8°C. At pH 5 the thermal stability is increased by more than 14°C) [Federico 1990]
Thermal stability in Zea mays: 50 °C (single two-state transition at pH 6 with Tm 49.8°C. At pH 5 the thermal stability is increased by more than 14°C. DELTA1-pyrroline and diazabicyclononane improve the thermal stability of the enzyme) [Federico 1990]
Crystal structure in Zea mays: crystallised by the hanging drop vapour-diffusion method, with the protein solution consisting of 5 mg enzyme/ml in 300 mM NaCl and 50 mM sodium phosphate buffer, pH 6.0. Crystal structure of polyamine oxidase is determined to a resolution of 1.9 A. The enzyme contains two domains, which define a remarkable 30 A long U-shaped catalytic tunnel at their interface. The structure of PAO in complex with the inhibitor MDL72527 reveals the residues forming the catalytic machinery and unusual enzyme-inhibitor CH...OH bonds. A ring of glutamate and aspartate residues surrounding one of the two tunnel openings contributes to the steering of the substrate towards the inside of the tunnel [Binda 1999]; purified recombinant mutant ZmPAO-K300M, hanging drop vapor diffusion method, mixing of 9.0 mg/ml protein in 50 mM sodium acetate, pH 5.5, with an equal volume of reservoir solution containing ammonium sulfate in a concentration range 2.2–2.8 m and 100 mm sodium acetate, pH 4.6, 20°C, two weeks, X-ray diffraction structure determination and analysis at 2.9 A resolution,mlecular displacement, modelling [Fiorillo 2011]
Cloning in Zea mays: expression in Pichia pastoris, wild-type and mutant enzymes [Polticelli 2005]; overexpression of PAO in transgenic Nicotiana tabacum plants leading to dramatically increased expression levels of Mpao and high 1,3-diaminopropane content in the tobacco plant leaves, stems, and roots [Moschou 2008]; transgenic tobacco plants overexpressing polyamine oxidase from Zea mays exhibit high 1,3-diaminopropane content [Moschou 2008]; ZmPAO overexpression in tobacco cell wall greatly accelerates the phenomenon in wounded tobacco stem, that enzyme inhibition inhibits lignin and suberin polyphenolic domain deposition along the wound periderm in maize mesocoty [Tisi 2008]; recombinant expression of His-tagged wild-type and mutant ZmPAO enzymes in Pichia pastoris strain X-33 [Fiorillo 2011]; ZmPAO, DNA and amino acid sequence determination and analysis, intron/exon organization, sequence comparisons, expression of His-tagged enzyme in Pichia pastoris [Fincato 2011]
Purification in Zea mays: native enzyme from apoplastic fluids of leaf blade segments [Rodriguez 2009]; recombinant His-tagged wild-type and mutant ZmPAO enzymes from Pichia pastoris strain X-33 bx nickel affinity chromatography [Fiorillo 2011]; recombinant His-tagged enzyme from Pichia pastoris strain X-33 by nickel affinity chromatography [Fincato 2011]
Application in Zea mays: medicine (exogenous spermine and PAO treatment decrease cell viability in a spermine dose- and time-dependent manner, particularly, the viability of the multidrug-resistant colon adenocarcinoma cells, LoVo DX, when compared with drug-sensitive ones. H2O2 derived from spermine is mainly responsible for the cytotoxicity. Treatment with PAO and spermine increases the apoptotic population of LoVo wild-type and multidrug-resistant LoVo cells. Treatment with PAO and spermine markedly reduces mitochondrial membrane potential in the multidrug-resistant LoVo cells) [Ohkubo 2019]
pH Optimum in Zea mays: 4 assay at [Fiorillo 2011]
Substrates and products in Oryza sativa: no activity with the diamines putrescine and cadaverine [Liu 2014]; N1-acetylspermidine + O2 + H2O -> 1,3-diaminopropane + H2O2 + ? (at pH 7.0, 37°C, spermine and spermidine are the preferred substrates for OsPAO7, followed by N1-acetylspermine, N1-acetylspermidine, norspermine, thermospermine and norspermidine. At pH 6.5, 30°C, OsPAO7 shows a similar polyamine preference; it favors spermine and spermidine, followed by N1-acetylspermine, norspermine, thermospermine, N1-acetylspermidine and norspermidine) [Liu 2014]; N1-acetylspermine + O2 + H2O -> 1,3-diaminopropane + H2O2 + ? (at pH 7.0, 37°C, spermine and spermidine are the preferred substrates for OsPAO7, followed by N1-acetylspermine, N1-acetylspermidine, norspermine, thermospermine and norspermidine. At pH 6.5, 30°C, OsPAO7 shows a similar polyamine preference; it favors spermine and spermidine, followed by N1-acetylspermine, norspermine, thermospermine, N1-acetylspermidine and norspermidine) [Liu 2014]; norspermidine + O2 + H2O -> 1,3-diaminopropane + H2O2 + ? (at pH 7.0, 37°C, spermine and spermidine are the preferred substrates for OsPAO7, followed by N1-acetylspermine, N1-acetylspermidine, norspermine, thermospermine and norspermidine. At pH 6.5, 30°C, OsPAO7 shows a similar polyamine preference; it favors spermine and spermidine, followed by N1-acetylspermine, norspermine, thermospermine, N1-acetylspermidine and norspermidine) [Liu 2014]; norspermine + O2 + H2O -> ? (at pH 7.0, 37°C, spermine and spermidine are the preferred substrates for OsPAO7, followed by N1-acetylspermine, N1-acetylspermidine, norspermine, thermospermine and norspermidine. At pH 6.5, 30°C, OsPAO7 shows a similar polyamine preference; it favors spermine and spermidine, followed by N1-acetylspermine, norspermine, thermospermine, N1-acetylspermidine and norspermidine) [Liu 2014]; spermidine + O2 + H2O -> 4-aminobutanal + propane-1,3-diamine + H2O2 (at pH 7.0, 37°C, spermine and spermidine are the preferred substrates for OsPAO7, followed by N1-acetylspermine, N1-acetylspermidine, norspermine, thermospermine and norspermidine. At pH 6.5, 30°C, OsPAO7 shows a similar polyamine preference; it favors spermine and spermidine, followed by N1-acetylspermine, norspermine, thermospermine, N1-acetylspermidine and norspermidine) [Liu 2014]; spermine + O2 + H2O -> N-(3-aminopropyl)-4-aminobutanal + 1,3-diaminopropane + H2O2 (at pH 7.0, 37°C, spermine and spermidine are the preferred substrates for OsPAO7, followed by N1-acetylspermine, N1-acetylspermidine, norspermine, thermospermine and norspermidine. At pH 6.5, 30°C, OsPAO7 shows a similar polyamine preference; it favors spermine and spermidine, followed by N1-acetylspermine, norspermine, thermospermine, N1-acetylspermidine and norspermidine) [Liu 2014]
Substrates and products in Oryza sativa: thermospermine + O2 + H2O -> 1,3-diaminopropane + H2O2 + ? (at pH 7.0, 37°C, spermine and spermidine are the preferred substrates for OsPAO7, followed by N1-acetylspermine, N1-acetylspermidine, norspermine, thermospermine and norspermidine. At pH 6.5, 30°C, OsPAO7 shows a similar polyamine preference; it favors spermine and spermidine, followed by N1-acetylspermine, norspermine, thermospermine, N1-acetylspermidine and norspermidine) [Liu 2014]
Cofactors in Oryza sativa: FAD [Liu 2014]
KM in Oryza sativa: 0.0383 mM for spermine (pH 6.5, 30°C) [Liu 2014]; 0.0407 mM for spermine (pH 7.0, 37°C) [Liu 2014]; 0.0422 mM for spermidine (pH 7.0, 37°C) [Liu 2014]; 0.045 mM for spermidine (pH 6.5, 30°C) [Liu 2014]; 0.0594 mM for N1-acetylspermine (pH 6.5, 30°C) [Liu 2014]; 0.0701 mM for N1-acetylspermine (pH 7.0, 37°C) [Liu 2014]; 0.075 mM for thermospermine (pH 6.5, 30°C) [Liu 2014]; 0.0788 mM for norspermine (pH 6.5, 30°C) [Liu 2014]; 0.0803 mM for N1-acetylspermidine (pH 7.0, 37°C) [Liu 2014]; 0.081 mM for N1-acetylspermidine (pH 6.5, 30°C) [Liu 2014]; 0.0814 mM for thermospermine (pH 7.0, 37°C) [Liu 2014]; 0.0829 mM for norspermine (pH 7.0, 37°C) [Liu 2014]; 0.109 mM for norspermidine (pH 7.0, 37°C) [Liu 2014]; 0.1578 mM for norspermidine (pH 6.5, 30°C) [Liu 2014]
kcat in Oryza sativa: 1.1 s-1 for norspermidine (pH 6.5, 30°C) [Liu 2014]; 2.3 s-1 for norspermidine (pH 7.0, 37°C) [Liu 2014]; 4.5 s-1 for thermospermine (pH 7.0, 37°C) [Liu 2014]; 6.6 s-1 for N1-acetylspermidine (pH 6.5, 30°C) [Liu 2014]; 7.8 s-1 for thermospermine (pH 6.5, 30°C) [Liu 2014]; 8.3 s-1 for norspermine (pH 7.0, 37°C) [Liu 2014]; 9 s-1 for norspermine (pH 6.5, 30°C) [Liu 2014]; 9.8 s-1 for N1-acetylspermidine (pH 7.0, 37°C) [Liu 2014]; 18.2 s-1 for N1-acetylspermine (pH 7.0, 37°C) [Liu 2014]; 20.5 s-1 for N1-acetylspermine (pH 6.5, 30°C) [Liu 2014]; 26.5 s-1 for spermidine (pH 6.5, 30°C) [Liu 2014]; 30.6 s-1 for spermine (pH 7.0, 37°C) [Liu 2014]; 32.6 s-1 for spermine (pH 6.5, 30°C) [Liu 2014]; 287.9 s-1 for spermidine (pH 7.0, 37°C) [Liu 2014]
kcat/KM in Oryza sativa: 6.97 mM-1 s-1 for norspermidine (pH 6.5, 30°C) [Liu 2014]; 21.7 mM-1 s-1 for norspermidine (pH 7.0, 37°C) [Liu 2014]; 55.3 mM-1 s-1 for thermospermine (pH 7.0, 37°C) [Liu 2014]; 82.7 mM-1 s-1 for N1-acetylspermidine (pH 6.5, 30°C) [Liu 2014]; 96.9 mM-1 s-1 for norspermine (pH 7.0, 37°C) [Liu 2014]; 104 mM-1 s-1 for thermospermine (pH 6.5, 30°C) [Liu 2014]; 115.1 mM-1 s-1 for norspermine (pH 6.5, 30°C) [Liu 2014]; 117.8 mM-1 s-1 for N1-acetylspermidine (pH 7.0, 37°C) [Liu 2014]; 259.7 mM-1 s-1 for N1-acetylspermine (pH 7.0, 37°C) [Liu 2014]; 345.1 mM-1 s-1 for N1-acetylspermine (pH 6.5, 30°C) [Liu 2014]; 591.7 mM-1 s-1 for spermidine (pH 6.5, 30°C) [Liu 2014]; 660.9 mM-1 s-1 for spermidine (pH 7.0, 37°C) [Liu 2014]; 752.9 mM-1 s-1 for spermine (pH 7.0, 37°C) [Liu 2014]; 853.9 mM-1 s-1 for spermine (pH 6.5, 30°C) [Liu 2014]
Function in Oryza sativa: physiological function (a likely role for OsPAO7 during anther development is to deliver H2O2 for secondary wall thickening through lignin formation) [Liu 2014]
Localisation in Oryza sativa: apoplast (OsPAO7 seems to remain in a peripheral layer of the plant cell with the aid of its predicted signal peptide and transmembrane domain) [Liu 2014]
Source tissue in Oryza sativa: anther (the enzyme is specifically expressed in anthers, with an expressional peak at the bicellular pollen stage) [Liu 2014]; pollen (the enzyme is specifically expressed in anthers, with an expressional peak at the bicellular pollen stage) [Liu 2014]
Subunits in Oryza sativa: monomer (1 * 55000, SDS-PAGE) [Liu 2014]; monomer (1 * 53200, calculated from sequence) [Liu 2014]
Molecular weight in Oryza sativa: 64000 Da (gel filtration) [Liu 2014]
pH optimum in Oryza sativa: 6.5 (substrate: spermine) [Liu 2014]; 7 (substrate: spermidine) [Liu 2014]
Temperature optimum in Oryza sativa: 30 °C (substrate: spermine) [Liu 2014]; 37 °C (substrate: spermidine) [Liu 2014]
Cloning in Oryza sativa: expression in Escherichia coli [Liu 2014]

Enzyme: EC 1.5.3.14: polyamine oxidase (propane-1,3-diamine-forming).
Class: Oxidoreductases > Acting on the CH-NH group of donors > With oxygen as acceptor
Synonyms: EC 1.5.3.11, flavin-containing polyamine oxidase, maize PAO, maize polyamine oxidase, MPAO, OsPAO7, PAO, ZmPAO
KEGG pathways: Arginine and proline metabolism; beta-Alanine metabolism
MetaCyc pathways: spermine and spermidine degradation II
Protein in Zea mays: MPAO1 (O64411) [Federico 1996, Federico 2001, Tavladoraki 1998, Cona 2004, Polticelli 2005, Corelli 2002, Moschou 2008, Federico 1990, Binda 1999, Manetti 2009]; studied in [Rodriguez 2009, Xue 2009, Tisi 2008, Fiorillo 2011, Fincato 2011, Ohkubo 2019]
Names used in Zea mays: maize PAO [Tavladoraki 1998]; MPAO [Tavladoraki 1998, Cona 2004, Polticelli 2005, Moschou 2008, Xue 2009, Manetti 2009]; PAO [Moschou 2008, Rodriguez 2009, Tisi 2008, Fiorillo 2011]; maize polyamine oxidase [Xue 2009]; ZmPAO [Manetti 2009, Tisi 2008, Fincato 2011]; flavin-containing polyamine oxidase [Tisi 2008]
Protein in Oryza sativa: PAO7 (Q0J290) [Liu 2014]
Names used in Oryza sativa: OsPAO7 [Liu 2014]

References:
[Federico 1996] Federico, R.; Ercolini, L.; Laurenzi, M.; Angelini, R. Oxidation of acetylpolyamines by maize polyamine oxidase (1996), Phytochemistry, 43, 339-341.
[Federico 2001] Federico, R.; Leone, L.; Botta, M.; Binda, C.; Angelini, R.; Venturini, G.; Ascenzi, P. Inhibition of pig liver and Zea mays L. polyamine oxidase: a comparative study (2001), J. Enzyme Inhib., 16, 147-155.
[Tavladoraki 1998] Tavladoraki, P.; Schinina, M.E.; Cecconi, F.; Di Agostino, S.; Manera, F.; Rea, G.; Mariottini, P.; Federico, R.; Angelini, R. Maize polyamine oxidase: primary structure from protein and cDNA sequencing (1998), FEBS Lett., 426, 62-66.
[Cona 2004] Cona, A.; Manetti, F.; Leone, R.; Corelli, F.; Tavladoraki, P.; Polticelli, F.; Botta, M. Molecular basis for the binding of competitive inhibitors of maize polyamine oxidase (2004), Biochemistry, 43, 3426-3435.
[Polticelli 2005] Polticelli, F.; Basran, J.; Faso, C.; Cona, A.; Minervini, G.; Angelini, R.; Federico, R.; Scrutton, N.S.; Tavladoraki, P. Lys300 plays a major role in the catalytic mechanism of maize polyamine oxidase (2005), Biochemistry, 44, 16108-16120.
[Corelli 2002] Corelli, F.; Federico, R.; Cona, A.; Venturini, G.; Schenone, S.; Botta, M. Solution and solid-phase synthesis of aminoalkylguanidines inhibiting polyamine oxidase and nitric oxide synthase (2002), Med. Chem. Res., 11, 309-321.
[Moschou 2008] Moschou, P.N.; Delis, I.D.; Paschalidis, K.A.; Roubelakis-Angelakis, K.A. Transgenic tobacco plants overexpressing polyamine oxidase are not able to cope with oxidative burst generated by abiotic factors (2008), Physiol. Plant., 133, 140-156.
[Federico 1990] Federico, R.; Cona, A.; Angelini. R.; Schinina, M.E.; Giartosio, A. Characterization of maize polyamine oxidase (1990), Phytochemistry, 29, 2411-2414.
[Binda 1999] Binda, C.; Coda, A.; Angelini, R.; Federico, R.; Ascenzi, P.; Mattevi, A. A 30-angstrom-long U-shaped catalytic tunnel in the crystal structure of polyamine oxidase (1999), Structure, 7, 265-276.
[Rodriguez 2009] Rodriguez, A.A.; Maiale, S.J.; Menendez, A.B.; Ruiz, O.A. Polyamine oxidase activity contributes to sustain maize leaf elongation under saline stress (2009), J. Exp. Bot., 60, 4249-4262.
[Xue 2009] Xue, B.; Zhang, A.; Jiang, M. Involvement of polyamine oxidase in abscisic acid-induced cytosolic antioxidant defense in leaves of maize (2009), J. Integr. Plant Biol., 51, 225-234.
[Manetti 2009] Manetti, F.; Cona, A.; Angeli, L.; Mugnaini, C.; Raffi, F.; Capone, C.; Dreassi, E.; Zizzari, A.T.; Tisi, A.; Federico, R.; Botta, M. Synthesis and biological evaluation of guanidino compounds endowed with subnanomolar affinity as competitive inhibitors of maize polyamine oxidase (2009), J. Med. Chem., 52, 4774-4785.
[Tisi 2008] Tisi, A.; Angelini, R.; Cona, A. Wound healing in plants: Cooperation of copper amine oxidase and flavin-containing polyamine oxidase (2008), Plant Signal. Behav., 3, 204-206.
[Fiorillo 2011] Fiorillo, A.; Federico, R.; Polticelli, F.; Boffi, A.; Mazzei, F.; Di Fusco, M.; Ilari, A.; Tavladoraki, P. The structure of maize polyamine oxidase K300M mutant in complex with the natural substrates provides a snapshot of the catalytic mechanism of polyamine oxidation (2011), FEBS J., 278, 809-821.
[Fincato 2011] Fincato, P.; Moschou, P.N.; Spedaletti, V.; Tavazza, R.; Angelini, R.; Federico, R.; Roubelakis-Angelakis, K.A.; Tavladoraki, P. Functional diversity inside the Arabidopsis polyamine oxidase gene family (2011), J. Exp. Bot., 62, 1155-1168.
[Liu 2014] Liu, T.; Kim, D.W.; Niitsu, M.; Maeda, S.; Watanabe, M.; Kamio, Y.; Berberich, T.; Kusano, T. Polyamine oxidase 7 is a terminal catabolism-type enzyme in Oryza sativa and is specifically expressed in anthers (2014), Plant Cell Physiol., 55, 1110-1122 .
[Ohkubo 2019] Ohkubo, S.; Mancinelli, R.; Miglietta, S.; Cona, A.; Angelini, R.; Canettieri, G.; Spandidos, D.A.; Gaudio, E.; Agostinelli, E. Maize polyamine oxidase in the presence of spermine/spermidine induces the apoptosis of LoVo human colon adenocarcinoma cells (2019), Int. J. Oncol., 54, 2080-2094 .